perfluorooctane sulfonic acid (part 15 of 39)
Mus musculus, Comparative Toxicogenomics Database, MeSH C076994

- [perfluorooctane sulfonic acid co-treated with Inulin] results in increased expression of GPX7 mRNA (PMID 36331819)
- [perfluorooctane sulfonic acid co-treated with Pectins] results in increased expression of GPX7 mRNA (PMID 36331819)
- [perfluorooctane sulfonic acid co-treated with Cellulose] results in increased expression of GPX8 mRNA (PMID 36331819)
- [perfluorooctane sulfonic acid co-treated with Inulin] results in decreased expression of GPX8 mRNA (PMID 36331819)
- [perfluorooctane sulfonic acid co-treated with Cellulose] results in decreased expression of GRAMD3 mRNA (PMID 36331819)
- [perfluorooctane sulfonic acid co-treated with Inulin] results in increased expression of GRAMD4 mRNA (PMID 36331819)
- [perfluorooctane sulfonic acid co-treated with Pectins] results in decreased expression of GRASP mRNA (PMID 36331819)
- [perfluorooctane sulfonic acid co-treated with Cellulose] results in decreased expression of GRB14 mRNA (PMID 36331819)
- [perfluorooctane sulfonic acid co-treated with Inulin] results in decreased expression of GRB14 mRNA (PMID 36331819)
- [perfluorooctane sulfonic acid co-treated with Pectins] results in decreased expression of GRB14 mRNA (PMID 36331819)
- [perfluorooctane sulfonic acid co-treated with Cellulose] results in decreased expression of GRB7 mRNA (PMID 36331819)
- [perfluorooctane sulfonic acid co-treated with Inulin] results in decreased expression of GRB7 mRNA (PMID 36331819)
- [perfluorooctane sulfonic acid co-treated with Pectins] results in decreased expression of GRB7 mRNA (PMID 36331819)
- [perfluorooctane sulfonic acid co-treated with Inulin] results in decreased expression of GRHL1 mRNA (PMID 36331819)
- [perfluorooctane sulfonic acid co-treated with Cellulose] results in decreased expression of GRIA3 mRNA (PMID 36331819)
- [perfluorooctane sulfonic acid co-treated with Inulin] results in decreased expression of GRIA3 mRNA (PMID 36331819)
- [perfluorooctane sulfonic acid co-treated with Pectins] results in decreased expression of GRIA3 mRNA (PMID 36331819)
- [perfluorooctane sulfonic acid co-treated with Pectins] results in decreased expression of GRID1 mRNA (PMID 36331819)
- [perfluorooctane sulfonic acid co-treated with Cellulose] results in decreased expression of GRIN3B mRNA (PMID 36331819)
- [perfluorooctane sulfonic acid co-treated with Cellulose] results in increased expression of GRINA mRNA (PMID 36331819)
- [perfluorooctane sulfonic acid co-treated with Inulin] results in increased expression of GRINA mRNA (PMID 36331819)
- [perfluorooctane sulfonic acid co-treated with Pectins] results in increased expression of GRINA mRNA (PMID 36331819)
- [perfluorooctane sulfonic acid co-treated with Cellulose] results in increased expression of GRM8 mRNA (PMID 36331819)
- [perfluorooctane sulfonic acid co-treated with Inulin] results in decreased expression of GRN mRNA (PMID 36331819)
- [perfluorooctane sulfonic acid co-treated with Cellulose] results in increased expression of GRPEL1 mRNA (PMID 36331819)
- [perfluorooctane sulfonic acid co-treated with Cellulose] results in decreased expression of GRPEL2 mRNA (PMID 36331819)
- [perfluorooctane sulfonic acid co-treated with Inulin] results in decreased expression of GRPEL2 mRNA (PMID 36331819)
- [perfluorooctane sulfonic acid co-treated with Cellulose] results in increased expression of GRWD1 mRNA (PMID 36331819)
- [perfluorooctane sulfonic acid co-treated with Cellulose] results in decreased expression of GSDMD mRNA (PMID 36331819)
- [perfluorooctane sulfonic acid co-treated with Pectins] results in decreased expression of GSDMD mRNA (PMID 36331819)
- Lithium Chloride inhibits the reaction [perfluorooctane sulfonic acid results in decreased phosphorylation of GSK3B protein] (PMID 27018151)
- [perfluorooctane sulfonic acid co-treated with Cellulose] results in increased expression of GSKIP mRNA (PMID 36331819)
- [perfluorooctane sulfonic acid co-treated with Pectins] results in increased expression of GSKIP mRNA (PMID 36331819)
- [perfluorooctane sulfonic acid co-treated with Cellulose] results in increased expression of GSN mRNA (PMID 36331819)
- [perfluorooctane sulfonic acid co-treated with Inulin] results in decreased expression of GSN mRNA (PMID 36331819)
- [perfluorooctane sulfonic acid co-treated with Inulin] results in decreased expression of GSPT2 mRNA (PMID 36331819)
- [perfluorooctane sulfonic acid co-treated with Cellulose] results in increased expression of GSR mRNA (PMID 36331819)
- [perfluorooctane sulfonic acid co-treated with Inulin] results in increased expression of GSR mRNA (PMID 36331819)
- [perfluorooctane sulfonic acid co-treated with Pectins] results in increased expression of GSR mRNA (PMID 36331819)
- [perfluorooctane sulfonic acid co-treated with Cellulose] results in increased expression of GSS mRNA (PMID 36331819)
- [perfluorooctane sulfonic acid co-treated with Cellulose] results in increased expression of GSTA1 mRNA (PMID 36331819)
- [perfluorooctane sulfonic acid co-treated with Inulin] results in increased expression of GSTA1 mRNA (PMID 36331819)
- [perfluorooctane sulfonic acid co-treated with Pectins] results in increased expression of GSTA1 mRNA (PMID 36331819)
- [NR1H3 gene mutant form results in increased susceptibility to perfluorooctane sulfonic acid] which results in increased expression of GSTA2 mRNA (PMID 25949234)
- [perfluorooctane sulfonic acid co-treated with Cellulose] results in increased expression of GSTA2 mRNA (PMID 36331819)
- [perfluorooctane sulfonic acid co-treated with Inulin] results in increased expression of GSTA2 mRNA (PMID 36331819)
- [perfluorooctane sulfonic acid co-treated with Pectins] results in increased expression of GSTA2 mRNA (PMID 36331819)
- [perfluorooctane sulfonic acid co-treated with Inulin] results in increased expression of GSTA3 mRNA (PMID 36331819)
- [perfluorooctane sulfonic acid co-treated with Cellulose] results in increased expression of GSTA4 mRNA (PMID 36331819)
- [perfluorooctane sulfonic acid co-treated with Inulin] results in increased expression of GSTA4 mRNA (PMID 36331819)
- [perfluorooctane sulfonic acid co-treated with Pectins] results in increased expression of GSTA4 mRNA (PMID 36331819)
- [perfluorooctane sulfonic acid co-treated with Cellulose] results in increased expression of GSTA5 mRNA (PMID 36331819)
- [perfluorooctane sulfonic acid co-treated with Pectins] results in increased expression of GSTA5 mRNA (PMID 36331819)
- [perfluorooctane sulfonic acid co-treated with Cellulose] results in increased expression of GSTM1 mRNA (PMID 36331819)
- [perfluorooctane sulfonic acid co-treated with Inulin] results in increased expression of GSTM1 mRNA (PMID 36331819)
- [perfluorooctane sulfonic acid co-treated with Pectins] results in increased expression of GSTM1 mRNA (PMID 36331819)
- [perfluorooctane sulfonic acid co-treated with Cellulose] results in increased expression of GSTM2 mRNA (PMID 36331819)
- [perfluorooctane sulfonic acid co-treated with Inulin] results in increased expression of GSTM2 mRNA (PMID 36331819)
- [perfluorooctane sulfonic acid co-treated with Pectins] results in increased expression of GSTM2 mRNA (PMID 36331819)
- [Dietary Fats co-treated with perfluorooctane sulfonic acid] results in increased expression of GSTM2-PS1 mRNA (PMID 33483757)
- [perfluorooctane sulfonic acid co-treated with Cellulose] results in increased expression of GSTM2-PS1 mRNA (PMID 36331819)
- [perfluorooctane sulfonic acid co-treated with Inulin] results in increased expression of GSTM2-PS1 mRNA (PMID 36331819)
- [perfluorooctane sulfonic acid co-treated with Pectins] results in increased expression of GSTM2-PS1 mRNA (PMID 36331819)
- [Dietary Fats co-treated with perfluorooctane sulfonic acid] results in increased expression of GSTM3 mRNA (PMID 32979393, 33483757)
- NR1H3 gene mutant form inhibits the reaction [perfluorooctane sulfonic acid results in increased expression of GSTM3 mRNA] (PMID 25949234)
- [perfluorooctane sulfonic acid co-treated with Cellulose] results in increased expression of GSTM3 mRNA (PMID 36331819)
- [perfluorooctane sulfonic acid co-treated with Dietary Fats co-treated with Dietary Carbohydrates] results in increased expression of GSTM3 mRNA (PMID 32991729)
- [perfluorooctane sulfonic acid co-treated with Dietary Fats co-treated with Dietary Carbohydrates] results in increased expression of GSTM3 protein (PMID 32991729)
- [perfluorooctane sulfonic acid co-treated with Inulin] results in increased expression of GSTM3 mRNA (PMID 36331819)
- [perfluorooctane sulfonic acid co-treated with Pectins] results in increased expression of GSTM3 mRNA (PMID 36331819)
- [perfluorooctane sulfonic acid co-treated with Cellulose] results in increased expression of GSTM4 mRNA (PMID 36331819)
- [perfluorooctane sulfonic acid co-treated with Inulin] results in increased expression of GSTM4 mRNA (PMID 36331819)
- [perfluorooctane sulfonic acid co-treated with Pectins] results in increased expression of GSTM4 mRNA (PMID 36331819)
- [Dietary Fats co-treated with perfluorooctane sulfonic acid] results in increased expression of GSTM5 mRNA (PMID 32979393)
- [Dietary Fats co-treated with perfluorooctane sulfonic acid] results in increased expression of GSTM5 protein (PMID 32979393)
- [perfluorooctane sulfonic acid co-treated with Cellulose] results in increased expression of GSTM5 mRNA (PMID 36331819)
- [perfluorooctane sulfonic acid co-treated with Cellulose] results in increased expression of GSTM6 mRNA (PMID 36331819)
- [perfluorooctane sulfonic acid co-treated with Inulin] results in increased expression of GSTM6 mRNA (PMID 36331819)
- [perfluorooctane sulfonic acid co-treated with Pectins] results in increased expression of GSTM6 mRNA (PMID 36331819)
- [perfluorooctane sulfonic acid co-treated with Cellulose] results in increased expression of GSTM7 mRNA (PMID 36331819)
- [perfluorooctane sulfonic acid co-treated with Cellulose] results in increased expression of GSTO1 mRNA (PMID 36331819)
- [perfluorooctane sulfonic acid co-treated with Inulin] results in increased expression of GSTO1 mRNA (PMID 36331819)
- [perfluorooctane sulfonic acid co-treated with Pectins] results in decreased expression of GSTP1 mRNA (PMID 36331819)
- [perfluorooctane sulfonic acid co-treated with Cellulose] results in increased expression of GSTT1 mRNA (PMID 36331819)
- [perfluorooctane sulfonic acid co-treated with Inulin] results in increased expression of GSTT1 mRNA (PMID 36331819)
- [perfluorooctane sulfonic acid co-treated with Pectins] results in increased expression of GSTT1 mRNA (PMID 36331819)
- [perfluorooctane sulfonic acid co-treated with Cellulose] results in increased expression of GSTT2 mRNA (PMID 36331819)
- [perfluorooctane sulfonic acid co-treated with Inulin] results in increased expression of GSTT2 mRNA (PMID 36331819)
- [perfluorooctane sulfonic acid co-treated with Pectins] results in increased expression of GSTT2 mRNA (PMID 36331819)
- [Dietary Fats co-treated with perfluorooctane sulfonic acid] results in increased expression of GSTT3 mRNA (PMID 33483757)
- [perfluorooctane sulfonic acid co-treated with Cellulose] results in increased expression of GSTT3 mRNA (PMID 36331819)
- [perfluorooctane sulfonic acid co-treated with Inulin] results in increased expression of GSTT3 mRNA (PMID 36331819)
- [perfluorooctane sulfonic acid co-treated with Pectins] results in increased expression of GSTT3 mRNA (PMID 36331819)
- [perfluorooctane sulfonic acid co-treated with Cellulose] results in decreased expression of GSTZ1 mRNA (PMID 36331819)
- [perfluorooctane sulfonic acid co-treated with Cellulose] results in decreased expression of GTDC1 mRNA (PMID 36331819)
- [perfluorooctane sulfonic acid co-treated with Cellulose] results in decreased expression of GTF2E2 mRNA (PMID 36331819)
- [perfluorooctane sulfonic acid co-treated with Cellulose] results in increased expression of GTF2F2 mRNA (PMID 36331819)
- [perfluorooctane sulfonic acid co-treated with Inulin] results in increased expression of GTF2H3 mRNA (PMID 36331819)
- [perfluorooctane sulfonic acid co-treated with Cellulose] results in increased expression of GTF2H5 mRNA (PMID 36331819)
- [perfluorooctane sulfonic acid co-treated with Inulin] results in increased expression of GTF2H5 mRNA (PMID 36331819)
- [perfluorooctane sulfonic acid co-treated with Pectins] results in increased expression of GTF2H5 mRNA (PMID 36331819)
- [perfluorooctane sulfonic acid co-treated with Cellulose] results in decreased expression of GTF2I mRNA (PMID 36331819)
- [perfluorooctane sulfonic acid co-treated with Cellulose] results in decreased expression of GTF3A mRNA (PMID 36331819)
- [perfluorooctane sulfonic acid co-treated with Cellulose] results in decreased expression of GTF3C1 mRNA (PMID 36331819)
- [perfluorooctane sulfonic acid co-treated with Inulin] results in decreased expression of GTF3C1 mRNA (PMID 36331819)
- [perfluorooctane sulfonic acid co-treated with Cellulose] results in decreased expression of GTF3C4 mRNA (PMID 36331819)
- [perfluorooctane sulfonic acid co-treated with Pectins] results in decreased expression of GTF3C4 mRNA (PMID 36331819)
- [perfluorooctane sulfonic acid co-treated with Inulin] results in decreased expression of GTPBP1 mRNA (PMID 36331819)
- [perfluorooctane sulfonic acid co-treated with Cellulose] results in increased expression of GTPBP2 mRNA (PMID 36331819)
- [perfluorooctane sulfonic acid co-treated with Cellulose] results in increased expression of GTPBP3 mRNA (PMID 36331819)
- [perfluorooctane sulfonic acid co-treated with Cellulose] results in decreased expression of GT(ROSA)26SOR mRNA (PMID 36331819)
- [perfluorooctane sulfonic acid co-treated with Cellulose] results in increased expression of GTSE1 mRNA (PMID 36331819)
- [perfluorooctane sulfonic acid co-treated with Cellulose] results in decreased expression of GUCD1 mRNA (PMID 36331819)
- [perfluorooctane sulfonic acid co-treated with Pectins] results in decreased expression of GUCD1 mRNA (PMID 36331819)
- [perfluorooctane sulfonic acid co-treated with Inulin] results in decreased expression of GUCY2C mRNA (PMID 36331819)
- [perfluorooctane sulfonic acid co-treated with Cellulose] results in decreased expression of GULO mRNA (PMID 36331819)
- [perfluorooctane sulfonic acid co-treated with Inulin] results in decreased expression of GULO mRNA (PMID 36331819)
- [perfluorooctane sulfonic acid co-treated with Pectins] results in decreased expression of GULO mRNA (PMID 36331819)
- [perfluorooctane sulfonic acid co-treated with Inulin] results in decreased expression of GULP1 mRNA (PMID 36331819)
- [perfluorooctane sulfonic acid co-treated with Cellulose] results in decreased expression of GUSB mRNA (PMID 36331819)
- [perfluorooctane sulfonic acid co-treated with Cellulose] results in increased expression of GYG1 mRNA (PMID 36331819)
- [perfluorooctane sulfonic acid co-treated with Pectins] results in increased expression of GYG1 mRNA (PMID 36331819)
- [perfluorooctane sulfonic acid co-treated with Cellulose] results in increased expression of GYPC mRNA (PMID 36331819)
- [perfluorooctane sulfonic acid co-treated with Pectins] results in increased expression of GYPC mRNA (PMID 36331819)
- [perfluorooctane sulfonic acid co-treated with Cellulose] results in decreased expression of GYS2 mRNA (PMID 36331819)
- [perfluorooctane sulfonic acid co-treated with Inulin] results in decreased expression of GYS2 mRNA (PMID 36331819)
- [perfluorooctane sulfonic acid co-treated with Pectins] results in decreased expression of GYS2 mRNA (PMID 36331819)
- [perfluorooctane sulfonic acid co-treated with Cellulose] results in increased expression of H19 mRNA (PMID 36331819)
- [perfluorooctane sulfonic acid co-treated with Pectins] results in increased expression of H19 mRNA (PMID 36331819)
- [perfluorooctane sulfonic acid co-treated with Cellulose] results in decreased expression of H1F0 mRNA (PMID 36331819)
- [perfluorooctane sulfonic acid co-treated with Inulin] results in decreased expression of H1F0 mRNA (PMID 36331819)
- [perfluorooctane sulfonic acid co-treated with Pectins] results in decreased expression of H1F0 mRNA (PMID 36331819)
- [perfluorooctane sulfonic acid co-treated with Cellulose] results in increased expression of H1F4 mRNA (PMID 36331819)
- [perfluorooctane sulfonic acid co-treated with Cellulose] results in increased expression of H2-AA mRNA (PMID 36331819)
- [perfluorooctane sulfonic acid co-treated with Cellulose] results in increased expression of H2-AB1 mRNA (PMID 36331819)
- [perfluorooctane sulfonic acid co-treated with Inulin] results in increased expression of H2AL1M mRNA (PMID 36331819)
- [perfluorooctane sulfonic acid co-treated with Cellulose] results in increased expression of H2AX mRNA (PMID 36331819)
- [perfluorooctane sulfonic acid co-treated with Inulin] results in increased expression of H2BC4 mRNA (PMID 36331819)
- [perfluorooctane sulfonic acid co-treated with Inulin] results in decreased expression of H2-D1 mRNA (PMID 36331819)
- [perfluorooctane sulfonic acid co-treated with Pectins] results in decreased expression of H2-D1 mRNA (PMID 36331819)
- [perfluorooctane sulfonic acid co-treated with Cellulose] results in increased expression of H2-DMA mRNA (PMID 36331819)
- [perfluorooctane sulfonic acid co-treated with Cellulose] results in increased expression of H2-EB1 mRNA (PMID 36331819)
- [perfluorooctane sulfonic acid co-treated with Cellulose] results in decreased expression of H2-K1 mRNA (PMID 36331819)
- [perfluorooctane sulfonic acid co-treated with Pectins] results in decreased expression of H2-K1 mRNA (PMID 36331819)
- [perfluorooctane sulfonic acid co-treated with Inulin] results in increased expression of H2-K2 mRNA (PMID 36331819)
- [perfluorooctane sulfonic acid co-treated with Pectins] results in increased expression of H2-Q1 mRNA (PMID 36331819)
- [perfluorooctane sulfonic acid co-treated with Inulin] results in decreased expression of H2-Q2 mRNA (PMID 36331819)
- [perfluorooctane sulfonic acid co-treated with Inulin] results in decreased expression of H2-Q4 mRNA (PMID 36331819)
- [perfluorooctane sulfonic acid co-treated with Inulin] results in decreased expression of H2-Q6 mRNA (PMID 36331819)
- [perfluorooctane sulfonic acid co-treated with Pectins] results in decreased expression of H2-Q6 mRNA (PMID 36331819)
- [perfluorooctane sulfonic acid co-treated with Cellulose] results in decreased expression of H2-Q7 mRNA (PMID 36331819)
- [perfluorooctane sulfonic acid co-treated with Inulin] results in decreased expression of H2-Q7 mRNA (PMID 36331819)
- [perfluorooctane sulfonic acid co-treated with Pectins] results in decreased expression of H2-Q7 mRNA (PMID 36331819)
- [perfluorooctane sulfonic acid co-treated with Pectins] results in increased expression of H2-T10 mRNA (PMID 36331819)
- [perfluorooctane sulfonic acid co-treated with Cellulose] results in decreased expression of H2-T23 mRNA (PMID 36331819)
- [perfluorooctane sulfonic acid co-treated with Inulin] results in decreased expression of H2-T23 mRNA (PMID 36331819)
- [perfluorooctane sulfonic acid co-treated with Pectins] results in decreased expression of H2-T23 mRNA (PMID 36331819)
- [perfluorooctane sulfonic acid co-treated with Cellulose] results in increased expression of H2-T-PS mRNA (PMID 36331819)
- [perfluorooctane sulfonic acid co-treated with Pectins] results in increased expression of H2-T-PS mRNA (PMID 36331819)
- [perfluorooctane sulfonic acid co-treated with Pectins] results in increased expression of H3F3B mRNA (PMID 36331819)
- [perfluorooctane sulfonic acid co-treated with Cellulose] results in increased expression of H4C18 mRNA (PMID 36331819)
- [perfluorooctane sulfonic acid co-treated with Cellulose] results in increased expression of H4C8 mRNA (PMID 36331819)
- [perfluorooctane sulfonic acid co-treated with Inulin] results in increased expression of H4C8 mRNA (PMID 36331819)
- [perfluorooctane sulfonic acid co-treated with Pectins] results in increased expression of H4C8 mRNA (PMID 36331819)
- [perfluorooctane sulfonic acid co-treated with Pectins] results in increased expression of H4C9 mRNA (PMID 36331819)
- [perfluorooctane sulfonic acid co-treated with Cellulose] results in decreased expression of H6PD mRNA (PMID 36331819)
- [perfluorooctane sulfonic acid co-treated with Cellulose] results in decreased expression of HABP2 mRNA (PMID 36331819)
- [perfluorooctane sulfonic acid co-treated with Inulin] results in decreased expression of HABP2 mRNA (PMID 36331819)
- [perfluorooctane sulfonic acid co-treated with Pectins] results in decreased expression of HABP2 mRNA (PMID 36331819)
- [perfluorooctane sulfonic acid co-treated with Cellulose] results in increased expression of HACD1 mRNA (PMID 36331819)
- [perfluorooctane sulfonic acid co-treated with Inulin] results in increased expression of HACD1 mRNA (PMID 36331819)
- [perfluorooctane sulfonic acid co-treated with Pectins] results in increased expression of HACD1 mRNA (PMID 36331819)
- [perfluorooctane sulfonic acid co-treated with Cellulose] results in increased expression of HACD2 mRNA (PMID 36331819)
- [perfluorooctane sulfonic acid co-treated with Cellulose] results in decreased expression of HACD3 mRNA (PMID 36331819)
- [perfluorooctane sulfonic acid co-treated with Cellulose] results in increased expression of HADH mRNA (PMID 36331819)
- [perfluorooctane sulfonic acid co-treated with Inulin] results in increased expression of HADH mRNA (PMID 36331819)
- PPARA protein promotes the reaction [perfluorooctane sulfonic acid results in increased expression of HADHB mRNA] (PMID 20936131)
- [perfluorooctane sulfonic acid co-treated with Cellulose] results in increased expression of HAL mRNA (PMID 36331819)
- [perfluorooctane sulfonic acid co-treated with Cellulose] results in decreased expression of HAMP mRNA (PMID 36331819)
- [perfluorooctane sulfonic acid co-treated with Inulin] results in decreased expression of HAMP mRNA (PMID 36331819)
- [perfluorooctane sulfonic acid co-treated with Cellulose] results in increased expression of HAMP2 mRNA (PMID 36331819)
- [perfluorooctane sulfonic acid co-treated with Pectins] results in increased expression of HAMP2 mRNA (PMID 36331819)
- [perfluorooctane sulfonic acid co-treated with Inulin] results in decreased expression of HAND2 mRNA (PMID 36331819)
- [perfluorooctane sulfonic acid co-treated with Cellulose] results in decreased expression of HAO1 mRNA (PMID 36331819)
- [perfluorooctane sulfonic acid co-treated with Pectins] results in decreased expression of HAO1 mRNA (PMID 36331819)
- [perfluorooctane sulfonic acid co-treated with Cellulose] results in decreased expression of HAP1 mRNA (PMID 36331819)
- [perfluorooctane sulfonic acid co-treated with Inulin] results in decreased expression of HAPLN4 mRNA (PMID 36331819)
- [perfluorooctane sulfonic acid co-treated with Pectins] results in decreased expression of HAPLN4 mRNA (PMID 36331819)
- [perfluorooctane sulfonic acid co-treated with Cellulose] results in increased expression of HAT1 mRNA (PMID 36331819)
- [perfluorooctane sulfonic acid co-treated with Cellulose] results in increased expression of HAUS2 mRNA (PMID 36331819)
- [perfluorooctane sulfonic acid co-treated with Pectins] results in increased expression of HAUS2 mRNA (PMID 36331819)
- [perfluorooctane sulfonic acid co-treated with Cellulose] results in increased expression of HAUS7 mRNA (PMID 36331819)
- [perfluorooctane sulfonic acid co-treated with Cellulose] results in increased expression of HAUS8 mRNA (PMID 36331819)
- [perfluorooctane sulfonic acid co-treated with Cellulose] results in increased expression of HAVCR2 mRNA (PMID 36331819)
- [perfluorooctane sulfonic acid co-treated with Inulin] results in decreased expression of HAVCR2 mRNA (PMID 36331819)
- [perfluorooctane sulfonic acid co-treated with Cellulose] results in increased expression of HBA-A1 mRNA (PMID 36331819)
- [perfluorooctane sulfonic acid co-treated with Pectins] results in increased expression of HBA-A1 mRNA (PMID 36331819)
- [Dietary Fats co-treated with perfluorooctane sulfonic acid] results in increased expression of HBA-A2 mRNA (PMID 33483757)
- [perfluorooctane sulfonic acid co-treated with Cellulose] results in increased expression of HBA-A2 mRNA (PMID 36331819)
- [perfluorooctane sulfonic acid co-treated with Pectins] results in increased expression of HBA-A2 mRNA (PMID 36331819)
- [perfluorooctanoic acid co-treated with perfluorooctane sulfonic acid co-treated with perfluoro-n-nonanoic acid co-treated with perfluorohexanesulfonic acid co-treated with ammonium 2,3,3,3-tetrafluoro-2-(heptafluoropropoxy)-propanoate] results in decreased expression of HBB-B1 mRNA (PMID 36270329)
- [perfluorooctane sulfonic acid co-treated with Cellulose] results in increased expression of HBB-BS mRNA (PMID 36331819)
- [perfluorooctane sulfonic acid co-treated with Pectins] results in increased expression of HBB-BS mRNA (PMID 36331819)
- [perfluorooctane sulfonic acid co-treated with Cellulose] results in increased expression of HBB-BT mRNA (PMID 36331819)
- [perfluorooctane sulfonic acid co-treated with Pectins] results in increased expression of HBB-BT mRNA (PMID 36331819)
- [perfluorooctane sulfonic acid co-treated with Cellulose] results in decreased expression of HBP1 mRNA (PMID 36331819)
- [perfluorooctane sulfonic acid co-treated with Cellulose] results in decreased expression of HC mRNA (PMID 36331819)
- [perfluorooctane sulfonic acid co-treated with Inulin] results in decreased expression of HC mRNA (PMID 36331819)
- [perfluorooctane sulfonic acid co-treated with Pectins] results in decreased expression of HC mRNA (PMID 36331819)
- [perfluorooctane sulfonic acid co-treated with Pectins] results in decreased expression of HCFC1 mRNA (PMID 36331819)
- [perfluorooctane sulfonic acid co-treated with Cellulose] results in decreased expression of HCN3 mRNA (PMID 36331819)
- [perfluorooctane sulfonic acid co-treated with Cellulose] results in decreased expression of HCRTR2 mRNA (PMID 36331819)
- [perfluorooctane sulfonic acid co-treated with Inulin] results in increased expression of HDAC11 mRNA (PMID 36331819)
- [perfluorooctane sulfonic acid co-treated with Cellulose] results in increased expression of HDAC2 mRNA (PMID 36331819)
- [perfluorooctane sulfonic acid co-treated with Cellulose] results in increased expression of HDAC3 mRNA (PMID 36331819)
- [perfluorooctane sulfonic acid co-treated with Inulin] results in increased expression of HDAC3 mRNA (PMID 36331819)
- [perfluorooctane sulfonic acid co-treated with Pectins] results in increased expression of HDAC3 mRNA (PMID 36331819)
- [perfluorooctane sulfonic acid co-treated with Cellulose] results in increased expression of HDDC2 mRNA (PMID 36331819)
- [perfluorooctane sulfonic acid co-treated with Cellulose] results in decreased expression of HDLBP mRNA (PMID 36331819)
- [perfluorooctane sulfonic acid co-treated with Cellulose] results in decreased expression of HEATR1 mRNA (PMID 36331819)
- [perfluorooctane sulfonic acid co-treated with Inulin] results in decreased expression of HEATR1 mRNA (PMID 36331819)
- [perfluorooctane sulfonic acid co-treated with Pectins] results in decreased expression of HEATR1 mRNA (PMID 36331819)
- [perfluorooctane sulfonic acid co-treated with Cellulose] results in decreased expression of HEATR5B mRNA (PMID 36331819)
- [perfluorooctane sulfonic acid co-treated with Inulin] results in decreased expression of HEBP2 mRNA (PMID 36331819)
- [perfluorooctane sulfonic acid co-treated with Cellulose] results in decreased expression of HECA mRNA (PMID 36331819)
- [perfluorooctane sulfonic acid co-treated with Cellulose] results in decreased expression of HECTD1 mRNA (PMID 36331819)
- [perfluorooctane sulfonic acid co-treated with Inulin] results in decreased expression of HECTD1 mRNA (PMID 36331819)
- [perfluorooctane sulfonic acid co-treated with Pectins] results in decreased expression of HECTD1 mRNA (PMID 36331819)
- [perfluorooctane sulfonic acid co-treated with Cellulose] results in decreased expression of HECTD2OS mRNA (PMID 36331819)
- [perfluorooctane sulfonic acid co-treated with Pectins] results in decreased expression of HECTD2OS mRNA (PMID 36331819)
- [perfluorooctane sulfonic acid co-treated with Pectins] results in decreased expression of HEG1 mRNA (PMID 36331819)
- [perfluorooctane sulfonic acid co-treated with Cellulose] results in decreased expression of HELB mRNA (PMID 36331819)
- [perfluorooctane sulfonic acid co-treated with Pectins] results in increased expression of HELLS mRNA (PMID 36331819)
- [perfluorooctane sulfonic acid co-treated with Inulin] results in decreased expression of HELZ mRNA (PMID 36331819)
- [perfluorooctane sulfonic acid co-treated with Cellulose] results in decreased expression of HELZ2 mRNA (PMID 36331819)
- [perfluorooctane sulfonic acid co-treated with Inulin] results in decreased expression of HELZ2 mRNA (PMID 36331819)
- [perfluorooctane sulfonic acid co-treated with Pectins] results in decreased expression of HELZ2 mRNA (PMID 36331819)
- [perfluorooctane sulfonic acid co-treated with Pectins] results in decreased expression of HERC6 mRNA (PMID 36331819)
- [perfluorooctane sulfonic acid co-treated with Inulin] results in decreased expression of HERPUD1 mRNA (PMID 36331819)
- [perfluorooctane sulfonic acid co-treated with Pectins] results in decreased expression of HERPUD1 mRNA (PMID 36331819)
